MNXR102828: Phosphatidylinositol 4-kinase (C16:0,C18:1)

Reaction: 1-Phosphatidyl-1D-myo-inositol 4-phosphate (homo sapiens, C16:0, C18:1) (MNXM146434) + ADP (MNXM40333) = Phosphatidylinositol (homo sapiens, C16:0, C18:1) (MNXM147260) + ATP (MNXM3)
Not balanced or not checked.
Compounds:
- 1-Phosphatidyl-1D-myo-inositol 4-phosphate (homo sapiens, C16:0, C18:1) (MNXM146434; biggM:pail4p_hs_16_0_18_1)
- ADP (MNXM40333; chebi:456216), C10H12N5O10P2, charge -3, SMILES NC1=NC=NC2=C1N=CN2[C@@H]1O[C@H](COP(=O)([O-])OP(=O)([O-])[O-])[C@@H](O)[C@H]1O
- Phosphatidylinositol (homo sapiens, C16:0, C18:1) (MNXM147260; biggM:pail_hs_16_0_18_1)
- ATP (MNXM3; chebi:30616), C10H12N5O13P3, charge -4, SMILES NC1=NC=NC2=C1N=CN2[C@@H]1O[C@H](COP(=O)([O-])OP(=O)([O-])OP(=O)([O-])[O-])[C@@H](O)[C@H]1O

The same reaction in each source database:
- BiGG PIK4_16_0_18_1 (Phosphatidylinositol 4-kinase (C16:0,C18:1)): ADP C10H12N5O10P2 + H+ + 1-Phosphatidyl-1D-myo-inositol 4-phosphate (homo sapiens, C16:0, C18:1) = ATP C10H12N5O13P3 + Phosphatidylinositol (homo sapiens, C16:0, C18:1)
